Organism: Homo sapiens
Category: Drug Action

Compounds and other labels in the diagram
Promethazine

Pathway: Promethazine Drug Metabolism Action Pathway (PW145161)